Relations of Homo sapiens LINC00963 in Comparative Toxicogenomics Database, through Pathway Commons

LINC00963 is affected by acrylamide [PMID 32763439]; aflatoxin B1 [PMID 30157460]; aristolochic acid A [PMID 33212167]; benzo[e]pyrene [PMID 30157460]; crocidolite asbestos [PMID 25351596]; methapyrilene [PMID 30157460]; valproic acid [PMID 25979313, 28001369].